MNXR145815: gamma-amino-gamma-cyanobutanoate aminohydrolase

Reaction: gamma-amino-gamma-cyanobutanoic acid (MNXM6272) + 2 H2O (WATER) = NH4(+) (MNXM729302) + glutamate (MNXM741172)
Mass and charge balanced.
Compounds:
- gamma-amino-gamma-cyanobutanoic acid (MNXM6272; chebi:28474), C5H8N2O2, charge 0, SMILES N#CC(N)CCC(=O)O
- H2O (WATER; mnx:WATER), H2O, charge 0, SMILES [H]O[H]
- NH4(+) (MNXM729302; chebi:28938), H4N, charge 1, SMILES [H][N+]([H])([H])[H]
- glutamate (MNXM741172; chebi:14321), C5H8NO4, charge -1, SMILES [NH3+]C(CCC(=O)[O-])C(=O)[O-]
EC numbers: 3.5.5.1 (nitrilase)

The same reaction in each source database:
- KEGG R01887 (gamma-amino-gamma-cyanobutanoate aminohydrolase): gamma-Amino-gamma-cyanobutanoate + 2 H2O <=> Glutamate + Ammonia
- ModelSEED rxn39313 (gamma-Amino-gamma-cyanobutanoate aminohydrolase): 2 H2O + 4-Amino-4-cyanobutanoic acid = NH3 + DL-Glutamate
